Curated chemical-gene interactions, Comparative Toxicogenomics Database (part 5 of 9)
Organism: Rattus norvegicus

- [bisphenol A co-treated with bisphenol F co-treated with the compound] results in decreased expression of NEFL mRNA (PMID 36041667)
- [bisphenol A co-treated with bisphenol F co-treated with the compound] results in decreased expression of NEFM mRNA (PMID 36041667)
- [bisphenol A co-treated with bisphenol F co-treated with the compound] results in increased expression of NELFB mRNA (PMID 36041667)
- [bisphenol A co-treated with bisphenol F co-treated with the compound] results in decreased expression of NEURL4 mRNA (PMID 36041667)
- [bisphenol A co-treated with bisphenol F co-treated with the compound] results in decreased expression of NEUROD6 mRNA (PMID 36041667)
- [bisphenol A co-treated with bisphenol F co-treated with the compound] results in decreased expression of NFATC3 mRNA (PMID 36041667)
- [bisphenol A co-treated with bisphenol F co-treated with the compound] results in decreased expression of NFE2L1 mRNA (PMID 36041667)
- [bisphenol A co-treated with bisphenol F co-treated with the compound] results in increased expression of NHERF1 mRNA (PMID 36041667)
- [bisphenol A co-treated with bisphenol F co-treated with the compound] results in increased expression of NHLH2 mRNA (PMID 36041667)
- [bisphenol A co-treated with bisphenol F co-treated with the compound] results in decreased expression of NISCH mRNA (PMID 36041667)
- [bisphenol A co-treated with bisphenol F co-treated with the compound] results in decreased expression of NIT1 mRNA (PMID 36041667)
- [bisphenol A co-treated with bisphenol F co-treated with the compound] results in increased expression of NKPD1 mRNA (PMID 36041667)
- [bisphenol A co-treated with bisphenol F co-treated with the compound] results in decreased expression of NKX2-1 mRNA (PMID 36041667)
- [bisphenol A co-treated with bisphenol F co-treated with the compound] results in increased expression of NLGN3 mRNA (PMID 36041667)
- [bisphenol A co-treated with bisphenol F co-treated with the compound] results in increased expression of NLRP1A mRNA (PMID 36041667)
- [bisphenol A co-treated with bisphenol F co-treated with the compound] results in increased expression of NME1 mRNA (PMID 36041667)
- [bisphenol A co-treated with bisphenol F co-treated with the compound] results in increased expression of NME2 mRNA (PMID 36041667)
- [bisphenol A co-treated with bisphenol F co-treated with the compound] results in decreased expression of NMT1 mRNA (PMID 36041667)
- [bisphenol A co-treated with bisphenol F co-treated with the compound] results in decreased expression of NMT2 mRNA (PMID 36041667)
- [bisphenol A co-treated with bisphenol F co-treated with the compound] results in decreased expression of NOD2 mRNA (PMID 36041667)
- [bisphenol A co-treated with bisphenol F co-treated with the compound] results in decreased expression of NOL7 mRNA (PMID 36041667)
- [bisphenol A co-treated with bisphenol F co-treated with the compound] results in increased expression of NOP2 mRNA (PMID 36041667)
- [bisphenol A co-treated with bisphenol F co-treated with the compound] results in decreased expression of NOSIP mRNA (PMID 36041667)
- [bisphenol A co-treated with bisphenol F co-treated with the compound] results in decreased expression of NPC1 mRNA (PMID 36041667)
- [bisphenol A co-treated with bisphenol F co-treated with the compound] results in increased expression of NPC2 mRNA (PMID 36041667)
- [bisphenol A co-treated with bisphenol F co-treated with the compound] results in decreased expression of NPHP1 mRNA (PMID 36041667)
- [bisphenol A co-treated with bisphenol F co-treated with the compound] results in decreased expression of NPM1 mRNA (PMID 36041667)
- [bisphenol A co-treated with bisphenol F co-treated with the compound] results in increased expression of NPR2 mRNA (PMID 36041667)
- [bisphenol A co-treated with bisphenol F co-treated with the compound] results in decreased expression of NPTX2 mRNA (PMID 36041667)
- [bisphenol A co-treated with bisphenol F co-treated with the compound] results in decreased expression of NR1D1 mRNA (PMID 36041667)
- [bisphenol A co-treated with bisphenol F co-treated with the compound] results in decreased expression of NR2C2AP mRNA (PMID 36041667)
- [bisphenol A co-treated with bisphenol F co-treated with the compound] results in decreased expression of NR2F6 mRNA (PMID 36041667)
- [bisphenol A co-treated with bisphenol F co-treated with the compound] results in decreased expression of NR4A1 mRNA (PMID 36041667)
- [bisphenol A co-treated with bisphenol F co-treated with the compound] results in decreased expression of NRBP1 mRNA (PMID 36041667)
- [bisphenol A co-treated with bisphenol F co-treated with the compound] results in decreased expression of NRG1 mRNA (PMID 36041667)
- [bisphenol A co-treated with bisphenol F co-treated with the compound] results in increased expression of NRM mRNA (PMID 36041667)
- [bisphenol A co-treated with bisphenol F co-treated with the compound] results in decreased expression of NRXN2 mRNA (PMID 36041667)
- [bisphenol A co-treated with bisphenol F co-treated with the compound] results in decreased expression of NSG1 mRNA (PMID 36041667)
- [bisphenol A co-treated with bisphenol F co-treated with the compound] results in increased expression of NSG2 mRNA (PMID 36041667)
- [bisphenol A co-treated with bisphenol F co-treated with the compound] results in increased expression of NSMCE1 mRNA (PMID 36041667)
- [bisphenol A co-treated with bisphenol F co-treated with the compound] results in increased expression of NTRK3 mRNA (PMID 36041667)
- [bisphenol A co-treated with bisphenol F co-treated with the compound] results in increased expression of NTSR2 mRNA (PMID 36041667)
- [bisphenol A co-treated with bisphenol F co-treated with the compound] results in decreased expression of NUAK1 mRNA (PMID 36041667)
- [bisphenol A co-treated with bisphenol F co-treated with the compound] results in decreased expression of NUB1 mRNA (PMID 36041667)
- [bisphenol A co-treated with bisphenol F co-treated with the compound] results in decreased expression of NUDT2 mRNA (PMID 36041667)
- [bisphenol A co-treated with bisphenol F co-treated with the compound] results in decreased expression of NUDT3 mRNA (PMID 36041667)
- [bisphenol A co-treated with bisphenol F co-treated with the compound] results in decreased expression of NUDT4 mRNA (PMID 36041667)
- [bisphenol A co-treated with bisphenol F co-treated with the compound] results in decreased expression of NUMA1 mRNA (PMID 36041667)
- [bisphenol A co-treated with bisphenol F co-treated with the compound] results in decreased expression of NUMBL mRNA (PMID 36041667)
- [bisphenol A co-treated with bisphenol F co-treated with the compound] results in decreased expression of NUP43 mRNA (PMID 36041667)
- [bisphenol A co-treated with bisphenol F co-treated with the compound] results in decreased expression of NUSAP1 mRNA (PMID 36041667)
- [bisphenol A co-treated with bisphenol F co-treated with the compound] results in increased expression of OAS1B mRNA (PMID 36041667)
- [bisphenol A co-treated with bisphenol F co-treated with the compound] results in decreased expression of OASL mRNA (PMID 36041667)
- [bisphenol A co-treated with bisphenol F co-treated with the compound] results in decreased expression of OASL2 mRNA (PMID 36041667)
- [bisphenol A co-treated with bisphenol F co-treated with the compound] results in increased expression of OAZ1 mRNA (PMID 36041667)
- [bisphenol A co-treated with bisphenol F co-treated with the compound] results in decreased expression of OCIAD1 mRNA (PMID 36041667)
- [bisphenol A co-treated with bisphenol F co-treated with the compound] results in decreased expression of ODF2 mRNA (PMID 36041667)
- [bisphenol A co-treated with bisphenol F co-treated with the compound] results in increased expression of OLIG1 mRNA (PMID 36041667)
- [bisphenol A co-treated with bisphenol F co-treated with the compound] results in increased expression of OMG mRNA (PMID 36041667)
- [bisphenol A co-treated with bisphenol F co-treated with the compound] results in increased expression of OPALIN mRNA (PMID 36041667)
- [bisphenol A co-treated with bisphenol F co-treated with the compound] results in increased expression of ORMDL2 mRNA (PMID 36041667)
- [bisphenol A co-treated with bisphenol F co-treated with the compound] results in decreased expression of OSBP2 mRNA (PMID 36041667)
- [bisphenol A co-treated with bisphenol F co-treated with the compound] results in increased expression of OTUB1 mRNA (PMID 36041667)
- [bisphenol A co-treated with bisphenol F co-treated with the compound] results in decreased expression of OVOL1 mRNA (PMID 36041667)
- [bisphenol A co-treated with bisphenol F co-treated with the compound] results in increased expression of OXLD1 mRNA (PMID 36041667)
- [bisphenol A co-treated with bisphenol F co-treated with the compound] results in increased expression of PABPC2 mRNA (PMID 36041667)
- [bisphenol A co-treated with bisphenol F co-treated with the compound] results in decreased expression of PABPN1 mRNA (PMID 36041667)
- [bisphenol A co-treated with bisphenol F co-treated with the compound] results in decreased expression of PACSIN1 mRNA (PMID 36041667)
- [bisphenol A co-treated with bisphenol F co-treated with the compound] results in increased expression of PAFAH1B2 mRNA (PMID 36041667)
- [bisphenol A co-treated with bisphenol F co-treated with the compound] results in decreased expression of PALM mRNA (PMID 36041667)
- [bisphenol A co-treated with bisphenol F co-treated with the compound] results in increased expression of PANK4 mRNA (PMID 36041667)
- [bisphenol A co-treated with bisphenol F co-treated with the compound] results in increased expression of PAOX mRNA (PMID 36041667)
- [bisphenol A co-treated with bisphenol F co-treated with the compound] results in decreased expression of PAQR5 mRNA (PMID 36041667)
- [bisphenol A co-treated with bisphenol F co-treated with the compound] results in decreased expression of PAQR6 mRNA (PMID 36041667)
- [bisphenol A co-treated with bisphenol F co-treated with the compound] results in decreased expression of PAQR7 mRNA (PMID 36041667)
- [bisphenol A co-treated with bisphenol F co-treated with the compound] results in decreased expression of PARP3 mRNA (PMID 36041667)
- [bisphenol A co-treated with bisphenol F co-treated with the compound] results in increased expression of PATL1 mRNA (PMID 36041667)
- [bisphenol A co-treated with bisphenol F co-treated with the compound] results in increased expression of PAXX mRNA (PMID 36041667)
- [bisphenol A co-treated with bisphenol F co-treated with the compound] results in decreased expression of PBX2 mRNA (PMID 36041667)
- [bisphenol A co-treated with bisphenol F co-treated with the compound] results in decreased expression of PCBD2 mRNA (PMID 36041667)
- [bisphenol A co-treated with bisphenol F co-treated with the compound] results in increased expression of PCBP1 mRNA (PMID 36041667)
- [bisphenol A co-treated with bisphenol F co-treated with the compound] results in increased expression of PCBP2 mRNA (PMID 36041667)
- [bisphenol A co-treated with bisphenol F co-treated with the compound] results in decreased expression of PCBP3 mRNA (PMID 36041667)
- [bisphenol A co-treated with bisphenol F co-treated with the compound] results in decreased expression of PCBP4 mRNA (PMID 36041667)
- [bisphenol A co-treated with bisphenol F co-treated with the compound] results in decreased expression of PCDH10 mRNA (PMID 36041667)
- [bisphenol A co-treated with bisphenol F co-treated with the compound] results in decreased expression of PCGF1 mRNA (PMID 36041667)
- [bisphenol A co-treated with bisphenol F co-treated with the compound] results in increased expression of PCK2 mRNA (PMID 36041667)
- [bisphenol A co-treated with bisphenol F co-treated with the compound] results in increased expression of PCMT1 mRNA (PMID 36041667)
- [bisphenol A co-treated with bisphenol F co-treated with the compound] results in increased expression of PCNA mRNA (PMID 36041667)
- [bisphenol A co-treated with bisphenol F co-treated with the compound] results in increased expression of PCNP mRNA (PMID 36041667)
- [bisphenol A co-treated with bisphenol F co-treated with the compound] results in decreased expression of PCSK1N mRNA (PMID 36041667)
- [bisphenol A co-treated with bisphenol F co-treated with the compound] results in decreased expression of PCYT1B mRNA (PMID 36041667)
- [bisphenol A co-treated with bisphenol F co-treated with the compound] results in increased expression of PDCD4 mRNA (PMID 36041667)
- [the compound co-treated with diethyl phthalate] results in increased activity of PDE5A protein (PMID 35900689)
- morin inhibits the reaction [[the compound co-treated with diethyl phthalate] results in increased activity of PDE5A protein] (PMID 35900689)
- [bisphenol A co-treated with bisphenol F co-treated with the compound] results in increased expression of PDE6D mRNA (PMID 36041667)
- [bisphenol A co-treated with bisphenol F co-treated with the compound] results in decreased expression of PDIA3 mRNA (PMID 36041667)
- [bisphenol A co-treated with bisphenol F co-treated with the compound] results in increased expression of PDIA4 mRNA (PMID 36041667)
- [bisphenol A co-treated with bisphenol F co-treated with the compound] results in decreased expression of PDPK1 mRNA (PMID 36041667)
- [bisphenol A co-treated with bisphenol F co-treated with the compound] results in increased expression of PDXP mRNA (PMID 36041667)
- [bisphenol A co-treated with bisphenol F co-treated with the compound] results in increased expression of PDZD7 mRNA (PMID 36041667)
- [bisphenol A co-treated with bisphenol F co-treated with the compound] results in decreased expression of PDZD9 mRNA (PMID 36041667)
- [bisphenol A co-treated with bisphenol F co-treated with the compound] results in increased expression of PEA15 mRNA (PMID 36041667)
- [bisphenol A co-treated with bisphenol F co-treated with the compound] results in increased expression of PELI1 mRNA (PMID 36041667)
- [bisphenol A co-treated with bisphenol F co-treated with the compound] results in increased expression of PERM1 mRNA (PMID 36041667)
- [bisphenol A co-treated with bisphenol F co-treated with the compound] results in decreased expression of PEX6 mRNA (PMID 36041667)
- [bisphenol A co-treated with bisphenol F co-treated with the compound] results in decreased expression of PFDN6 mRNA (PMID 36041667)
- [bisphenol A co-treated with bisphenol F co-treated with the compound] results in increased expression of PFKL mRNA (PMID 36041667)
- [bisphenol A co-treated with bisphenol F co-treated with the compound] results in increased expression of PFKP mRNA (PMID 36041667)
- [bisphenol A co-treated with bisphenol F co-treated with the compound] results in decreased expression of PFN2 mRNA (PMID 36041667)
- [bisphenol A co-treated with bisphenol F co-treated with the compound] results in decreased expression of PGAP6 mRNA (PMID 36041667)
- [bisphenol A co-treated with bisphenol F co-treated with the compound] results in decreased expression of PGLS mRNA (PMID 36041667)
- [bisphenol A co-treated with bisphenol F co-treated with the compound] results in increased expression of PGM1 mRNA (PMID 36041667)
- [bisphenol A co-treated with bisphenol F co-treated with the compound] results in decreased expression of PHF8L mRNA (PMID 36041667)
- [bisphenol A co-treated with bisphenol F co-treated with the compound] results in increased expression of PI4KB mRNA (PMID 36041667)
- [bisphenol A co-treated with bisphenol F co-treated with the compound] results in increased expression of PIANP mRNA (PMID 36041667)
- [bisphenol A co-treated with bisphenol F co-treated with the compound] results in increased expression of PIAS1 mRNA (PMID 36041667)
- [bisphenol A co-treated with bisphenol F co-treated with the compound] results in decreased expression of PIAS4 mRNA (PMID 36041667)
- [bisphenol A co-treated with bisphenol F co-treated with the compound] results in increased expression of PICALM mRNA (PMID 36041667)
- [bisphenol A co-treated with bisphenol F co-treated with the compound] results in decreased expression of PICK1 mRNA (PMID 36041667)
- [bisphenol A co-treated with bisphenol F co-treated with the compound] results in decreased expression of PIGQ mRNA (PMID 36041667)
- [bisphenol A co-treated with bisphenol F co-treated with the compound] results in decreased expression of PIGU mRNA (PMID 36041667)
- [bisphenol A co-treated with bisphenol F co-treated with the compound] results in decreased expression of PIM3 mRNA (PMID 36041667)
- [bisphenol A co-treated with bisphenol F co-treated with the compound] results in decreased expression of PIN1 mRNA (PMID 36041667)
- [bisphenol A co-treated with bisphenol F co-treated with the compound] results in decreased expression of PIP5K1A mRNA (PMID 36041667)
- [bisphenol A co-treated with bisphenol F co-treated with the compound] results in increased expression of PITPNM1 mRNA (PMID 36041667)
- [bisphenol A co-treated with bisphenol F co-treated with the compound] results in decreased expression of PJA1 mRNA (PMID 36041667)
- [bisphenol A co-treated with bisphenol F co-treated with the compound] results in decreased expression of PKN1 mRNA (PMID 36041667)
- [bisphenol A co-treated with bisphenol F co-treated with the compound] results in increased expression of PLA2G6 mRNA (PMID 36041667)
- [bisphenol A co-treated with bisphenol F co-treated with the compound] results in decreased expression of PLA2R1 mRNA (PMID 36041667)
- [bisphenol A co-treated with bisphenol F co-treated with the compound] results in decreased expression of PLBD2 mRNA (PMID 36041667)
- [bisphenol A co-treated with bisphenol F co-treated with the compound] results in increased expression of PLEKHA1 mRNA (PMID 36041667)
- [bisphenol A co-treated with bisphenol F co-treated with the compound] results in increased expression of PLEKHB1 mRNA (PMID 36041667)
- [bisphenol A co-treated with bisphenol F co-treated with the compound] results in increased expression of PLEKHN1 mRNA (PMID 36041667)
- 4-(2-phenyl-5,7-bis(trifluoromethyl)pyrazolo(1,5-a)pyrimidin-3-yl)phenol inhibits the reaction [the compound results in increased phosphorylation of PLN protein] (PMID 25723814)
- [bisphenol A co-treated with bisphenol F co-treated with the compound] results in increased expression of PLPP1 mRNA (PMID 36041667)
- [bisphenol A co-treated with bisphenol F co-treated with the compound] results in decreased expression of PLPPR3 mRNA (PMID 36041667)
- [bisphenol A co-treated with bisphenol F co-treated with the compound] results in increased expression of PMM2 mRNA (PMID 36041667)
- [bisphenol A co-treated with bisphenol F co-treated with the compound] results in decreased expression of PNO1 mRNA (PMID 36041667)
- [bisphenol A co-treated with bisphenol F co-treated with the compound] results in decreased expression of PNOC mRNA (PMID 36041667)
- [bisphenol A co-treated with bisphenol F co-treated with the compound] results in increased expression of PNP mRNA (PMID 36041667)
- [bisphenol A co-treated with bisphenol F co-treated with the compound] results in increased expression of PNPLA6 mRNA (PMID 36041667)
- [bisphenol A co-treated with bisphenol F co-treated with the compound] results in decreased expression of POLR1G mRNA (PMID 36041667)
- [bisphenol A co-treated with bisphenol F co-treated with the compound] results in increased expression of POLR2K mRNA (PMID 36041667)
- [bisphenol A co-treated with bisphenol F co-treated with the compound] results in increased expression of POLR3H mRNA (PMID 36041667)
- [bisphenol A co-treated with bisphenol F co-treated with the compound] results in increased expression of POMGNT2 mRNA (PMID 36041667)
- [bisphenol A co-treated with bisphenol F co-treated with the compound] results in increased expression of POP5 mRNA (PMID 36041667)
- [bisphenol A co-treated with bisphenol F co-treated with the compound] results in decreased expression of POR mRNA (PMID 36041667)
- [bisphenol A co-treated with bisphenol F co-treated with the compound] results in decreased expression of POU2F2 mRNA (PMID 36041667)
- [bisphenol A co-treated with bisphenol F co-treated with the compound] results in decreased expression of POU2F3 mRNA (PMID 36041667)
- [bisphenol A co-treated with bisphenol F co-treated with the compound] results in decreased expression of PPARD mRNA (PMID 36041667)
- [bisphenol A co-treated with bisphenol F co-treated with the compound] results in decreased expression of PPFIA3 mRNA (PMID 36041667)
- [bisphenol A co-treated with bisphenol F co-treated with the compound] results in decreased expression of PPIA mRNA (PMID 36041667)
- [bisphenol A co-treated with bisphenol F co-treated with the compound] results in increased expression of PPID mRNA (PMID 36041667)
- [bisphenol A co-treated with bisphenol F co-treated with the compound] results in increased expression of PPIH mRNA (PMID 36041667)
- [bisphenol A co-treated with bisphenol F co-treated with the compound] results in decreased expression of PPIL2 mRNA (PMID 36041667)
- [bisphenol A co-treated with bisphenol F co-treated with the compound] results in decreased expression of PPIP5K1 mRNA (PMID 36041667)
- [bisphenol A co-treated with bisphenol F co-treated with the compound] results in decreased expression of PPME1 mRNA (PMID 36041667)
- [bisphenol A co-treated with bisphenol F co-treated with the compound] results in increased expression of PPP1CB mRNA (PMID 36041667)
- [bisphenol A co-treated with bisphenol F co-treated with the compound] results in decreased expression of PPP1R14A mRNA (PMID 36041667)
- [bisphenol A co-treated with bisphenol F co-treated with the compound] results in decreased expression of PPP1R14B mRNA (PMID 36041667)
- [bisphenol A co-treated with bisphenol F co-treated with the compound] results in increased expression of PPP1R3A mRNA (PMID 36041667)
- [bisphenol A co-treated with bisphenol F co-treated with the compound] results in decreased expression of PPP1R9B mRNA (PMID 36041667)
- [bisphenol A co-treated with bisphenol F co-treated with the compound] results in decreased expression of PPP2R2B mRNA (PMID 36041667)
- [bisphenol A co-treated with bisphenol F co-treated with the compound] results in increased expression of PPP3CA mRNA (PMID 36041667)
- [bisphenol A co-treated with bisphenol F co-treated with the compound] results in decreased expression of PPP5C mRNA (PMID 36041667)
- [bisphenol A co-treated with bisphenol F co-treated with the compound] results in decreased expression of PPP6R3 mRNA (PMID 36041667)
- [bisphenol A co-treated with bisphenol F co-treated with the compound] results in decreased expression of PRAM1 mRNA (PMID 36041667)
- [bisphenol A co-treated with bisphenol F co-treated with the compound] results in increased expression of PRAMEX2 mRNA (PMID 36041667)
- [bisphenol A co-treated with bisphenol F co-treated with the compound] results in increased expression of PRDM16 mRNA (PMID 36041667)
- [bisphenol A co-treated with bisphenol F co-treated with the compound] results in increased expression of PRDX2 mRNA (PMID 36041667)
- [bisphenol A co-treated with bisphenol F co-treated with the compound] results in decreased expression of PRKACA mRNA (PMID 36041667)
- [bisphenol A co-treated with bisphenol F co-treated with the compound] results in decreased expression of PRKACB mRNA (PMID 36041667)
- [bisphenol A co-treated with bisphenol F co-treated with the compound] results in increased expression of PRKCG mRNA (PMID 36041667)
- the compound inhibits the reaction [Estradiol results in increased secretion of PRL protein] (PMID 23458715)
- [bisphenol A co-treated with bisphenol F co-treated with the compound] results in decreased expression of PRPF31 mRNA (PMID 36041667)
- [bisphenol A co-treated with bisphenol F co-treated with the compound] results in decreased expression of PRPF40B mRNA (PMID 36041667)
- [bisphenol A co-treated with bisphenol F co-treated with the compound] results in decreased expression of PRPF8 mRNA (PMID 36041667)
- [bisphenol A co-treated with bisphenol F co-treated with the compound] results in decreased expression of PRR12 mRNA (PMID 36041667)
- [bisphenol A co-treated with bisphenol F co-treated with the compound] results in increased expression of PRR13 mRNA (PMID 36041667)
- [bisphenol A co-treated with bisphenol F co-treated with the compound] results in decreased expression of PRR7 mRNA (PMID 36041667)
- [bisphenol A co-treated with bisphenol F co-treated with the compound] results in decreased expression of PRRC2A mRNA (PMID 36041667)
- [bisphenol A co-treated with bisphenol F co-treated with the compound] results in decreased expression of PRRT1 mRNA (PMID 36041667)
- [bisphenol A co-treated with bisphenol F co-treated with the compound] results in decreased expression of PRSS12 mRNA (PMID 36041667)
- [bisphenol A co-treated with bisphenol F co-treated with the compound] results in decreased expression of PRSS35 mRNA (PMID 36041667)
- [bisphenol A co-treated with bisphenol F co-treated with the compound] results in increased expression of PRSS53 mRNA (PMID 36041667)
- [bisphenol A co-treated with bisphenol F co-treated with the compound] results in increased expression of PSMA1 mRNA (PMID 36041667)
- [bisphenol A co-treated with bisphenol F co-treated with the compound] results in decreased expression of PSMA3 mRNA (PMID 36041667)
- [bisphenol A co-treated with bisphenol F co-treated with the compound] results in decreased expression of PSMA7 mRNA (PMID 36041667)
- [bisphenol A co-treated with bisphenol F co-treated with the compound] results in decreased expression of PSMB1 mRNA (PMID 36041667)
- [bisphenol A co-treated with bisphenol F co-treated with the compound] results in decreased expression of PSMB3 mRNA (PMID 36041667)
- [bisphenol A co-treated with bisphenol F co-treated with the compound] results in increased expression of PSMB5 mRNA (PMID 36041667)
- [bisphenol A co-treated with bisphenol F co-treated with the compound] results in decreased expression of PSMD13 mRNA (PMID 36041667)
- [bisphenol A co-treated with bisphenol F co-treated with the compound] results in increased expression of PSMD2 mRNA (PMID 36041667)
- [bisphenol A co-treated with bisphenol F co-treated with the compound] results in decreased expression of PSMD3 mRNA (PMID 36041667)
- [bisphenol A co-treated with bisphenol F co-treated with the compound] results in increased expression of PSMD4 mRNA (PMID 36041667)
- [bisphenol A co-treated with bisphenol F co-treated with the compound] results in increased expression of PSME1 mRNA (PMID 36041667)
- [bisphenol A co-treated with bisphenol F co-treated with the compound] results in decreased expression of PSME2 mRNA (PMID 36041667)
- [bisphenol A co-treated with bisphenol F co-treated with the compound] results in increased expression of PSMG3 mRNA (PMID 36041667)
- [bisphenol A co-treated with bisphenol F co-treated with the compound] results in decreased expression of PSPC1 mRNA (PMID 36041667)
- [bisphenol A co-treated with bisphenol F co-treated with the compound] results in decreased expression of PSTPIP2 mRNA (PMID 36041667)
- [bisphenol A co-treated with bisphenol F co-treated with the compound] results in decreased expression of PTGES3 mRNA (PMID 36041667)
- [bisphenol A co-treated with bisphenol F co-treated with the compound] results in decreased expression of PTMA mRNA (PMID 36041667)
- [bisphenol A co-treated with bisphenol F co-treated with the compound] results in decreased expression of PTMS mRNA (PMID 36041667)
- [bisphenol A co-treated with bisphenol F co-treated with the compound] results in decreased expression of PTOV1 mRNA (PMID 36041667)
- [bisphenol A co-treated with bisphenol F co-treated with the compound] results in increased expression of PTP4A3 mRNA (PMID 36041667)
- [bisphenol A co-treated with bisphenol F co-treated with the compound] results in increased expression of PTPN18 mRNA (PMID 36041667)
- [bisphenol A co-treated with bisphenol F co-treated with the compound] results in increased expression of PTPN5 mRNA (PMID 36041667)
- [bisphenol A co-treated with bisphenol F co-treated with the compound] results in increased expression of PTPRN mRNA (PMID 36041667)
- [bisphenol A co-treated with bisphenol F co-treated with the compound] results in decreased expression of PTS mRNA (PMID 36041667)
- [bisphenol A co-treated with bisphenol F co-treated with the compound] results in increased expression of PUF60 mRNA (PMID 36041667)
- [bisphenol A co-treated with bisphenol F co-treated with the compound] results in decreased expression of PUM3L1 mRNA (PMID 36041667)
- [bisphenol A co-treated with bisphenol F co-treated with the compound] results in increased expression of QDPR mRNA (PMID 36041667)
- [bisphenol A co-treated with bisphenol F co-treated with the compound] results in decreased expression of QNG1 mRNA (PMID 36041667)
- [bisphenol A co-treated with bisphenol F co-treated with the compound] results in decreased expression of QSOX1 mRNA (PMID 36041667)
- [bisphenol A co-treated with bisphenol F co-treated with the compound] results in increased expression of RAB10 mRNA (PMID 36041667)
- [bisphenol A co-treated with bisphenol F co-treated with the compound] results in increased expression of RAB11A mRNA (PMID 36041667)
- [bisphenol A co-treated with bisphenol F co-treated with the compound] results in decreased expression of RAB11FIP2 mRNA (PMID 36041667)
- [bisphenol A co-treated with bisphenol F co-treated with the compound] results in increased expression of RAB11FIP3 mRNA (PMID 36041667)
- [bisphenol A co-treated with bisphenol F co-treated with the compound] results in increased expression of RAB22A mRNA (PMID 36041667)
- [bisphenol A co-treated with bisphenol F co-treated with the compound] results in decreased expression of RAB23 mRNA (PMID 36041667)

Compound: bisphenol S (MeSH C543008)
